Reaction: Acetyl-CoA + L-cysteine-S-conjugate <-> Coenzyme A + S-Substituted N-acetyl-L-cysteine (SABIO-RK)

Sus scrofa: cysteine-S-conjugate N-acetyltransferase (EC 2.3.1.80).
  - Acetyl-CoA + L-cysteine-S-conjugate => S-Substituted N-acetyl-L-cysteine + Coenzyme A; pH 7, 37 °C; concentration(Acetyl-CoA) 0 to 0.004 M, concentration(L-cysteine-S-conjugate) 0 to 0.0002 M, Km(Acetyl-CoA) 0.0002733 ± 4.17e-05 M, Km(L-cysteine-S-conjugate) 0.0001764 ± 4.8e-07 M
Sus scrofa: cysteine-S-conjugate N-acetyltransferase (EC 2.3.1.80). Source: Purification and characterization of cysteine-S-conjugate N-acetyltransferase from pig kidney (PMID 8694766).
  - L-cysteine-S-conjugate + Acetyl-CoA => Coenzyme A + S-Substituted N-acetyl-L-cysteine; tissue renal cortex; pH 7, 37 °C; Km(L-cysteine-S-conjugate) 2.876e-05 ± 1.7e-07 M, concentration(L-cysteine-S-conjugate) 0 to 0.0002 M, concentration(Acetyl-CoA) 0 to 0.004 M, Km(Acetyl-CoA) 0.0001535 ± 7e-07 M
  - L-cysteine-S-conjugate + Acetyl-CoA => S-Substituted N-acetyl-L-cysteine + Coenzyme A; tissue renal cortex; pH 7, 37 °C; concentration(Acetyl-CoA) 0 to 0.004 M, concentration(L-cysteine-S-conjugate) 0 to 0.0002 M, Km(L-cysteine-S-conjugate) 7.719e-05 ± 2.6e-07 M, Km(Acetyl-CoA) 0.000308 ± 2.22e-05 M